ECHDC2: innate immunity interactions
Curated in InnateDB. Organism: Homo sapiens.

APP interacts with ECHDC2 (physical association). protein array, PMID 21832049